Histamine
Hemidactylus flaviviridis, Comparative Toxicogenomics Database, MeSH D006632

Interactions in context:
- Histamine affects the reaction [FSHB protein results in increased chemical synthesis of Testosterone] (PMID 17641291)
- Pyrilamine inhibits the reaction [Histamine affects the reaction [FSHB protein results in increased chemical synthesis of Testosterone]] (PMID 17641291)
